Organism: Homo sapiens

Steps in order:

(1) Ral-GDS binds to Ras-GTP
RalGDS [cytosol] + p21 RAS:GTP [plasma membrane] => Ras-GTP:RalGDS complex [plasma membrane]
Besides the RAF kinase, RAS can activate several ral guanine nucleotide dissociation stimulators (RALGDSs). Binding of RALGDS with RAS competes with RAF binding to RAS.
Where:
  p21 RAS:GTP = complex of GTP, mature p21 RAS
  mature p21 RAS = any of S-Farn-Me-PalmS KRAS4A, S-Farn-Me PalmS NRAS, S-Farn-Me-2xPalmS HRAS, S-Farn-Me KRAS4B
  S-Farn-Me-PalmS KRAS4A: with S-farnesyl-L-cysteine methyl ester at 186, S-palmitoyl-L-cysteine at 180
  S-Farn-Me PalmS NRAS: with S-farnesyl-L-cysteine methyl ester at 186, S-palmitoyl-L-cysteine at 181
  S-Farn-Me-2xPalmS HRAS: with S-farnesyl-L-cysteine methyl ester at 186, S-palmitoyl-L-cysteine at 181, S-palmitoyl-L-cysteine at 184
  S-Farn-Me KRAS4B: with S-farnesyl-L-cysteine methyl ester at 185
  Ras-GTP:RalGDS complex = complex of RalGDS, p21 RAS:GTP
PMID: 7972015
Follows, from another pathway: GRB2-1:SOS1:p-Y-SHC mediated nucleotide exchange of RAS; GRB2:SOS:p-Y427-SHC1 mediated nucleotide exchange of RAS
Leads to: step 2

(2) Guanine nucleotide exchange on RAL
GTP + RAL-GDP => GDP + RAL-GTP
Location: cytosol
Enzyme or catalyst: Ras-GTP:RalGDS complex [plasma membrane], guanyl-nucleotide exchange factor activity (active unit: RalGDS)
The Ras-related protein, RAL becomes activated once GDP is replaced by GTP.
Where:
  RAL-GDP = any of RALA-GDP, RALB-GDP
  RALA-GDP = complex of RALA, GDP
  RALB-GDP = complex of GDP, RALB
  RAL-GTP = any of RALA-GTP, RALB-GTP
  RALA-GTP = complex of RALA, GTP
  RALB-GTP = complex of GTP, RALB
Leads to: step 3

(3) SRC-1 autophosphorylates
SRC-1 [plasma membrane] + ATP [cytosol] => c-Src {O4'-phospho-L-tyrosine at 419} [plasma membrane] + ADP [cytosol]
Enzyme or catalyst: SRC-1 [plasma membrane], protein tyrosine kinase activity (EC 2.7.10.2)
Activators (+): RAL-GTP [cytosol]
The active form of RAL, RAL-GTP, induces a conformational change in SRC-1, which autophosphorylates at tyrosine 419, thereby activating itself.
Leads to: step 4

(4) Binding and activation of MAP Kinase
MAP kinase p38 (Mg2+ cofactor) + 2 ATP => Phospho-MAP kinase p38 (Mg2+ cofactor) + 2 ADP
Location: cytosol
Enzyme or catalyst: c-Src {O4'-phospho-L-tyrosine at 419} [plasma membrane], protein tyrosine kinase activity (EC 2.7.10.2)
The NGF activation of p38 MAP kinase is transient, being maximal at 10 min and declining to near control levels by 30 min. T180 and Y182 are two sites that become newly phosphorylated as p38 MAPK becomes activated.
Where:
  MAP kinase p38 (Mg2+ cofactor) = complex of Mg2+, MAP kinase p38
  MAP kinase p38 = any of MAPK14, MAPK11, MAPK13, MAPK12
  Phospho-MAP kinase p38 (Mg2+ cofactor) = complex of p-p38 MAPK alpha/beta, Mg2+
  p-p38 MAPK alpha/beta = any of p-T180,Y182-MAPK11, p-T180,Y182-MAPK14
  p-T180,Y182-MAPK11: with O-phospho-L-threonine at 180, O4'-phospho-L-tyrosine at 182
  p-T180,Y182-MAPK14: with O-phospho-L-threonine at 180, O4'-phospho-L-tyrosine at 182
Leads to: step 5

(5) p38 MAPK phosphorylates MAPKAPK2, MAPKAPK3
MAPKAP kinase + 2 ATP => p-S272,T222,T334-MAPKAPK2, p-S,2T-MAPKAPK3 + 2 ADP
Location: cytosol
Enzyme or catalyst: Phospho-MAP kinase p38 (Mg2+ cofactor), protein serine/threonine kinase activity (EC 2.7.11.-)
Activated p38 MAPK is known to activate the Ser/Thr protein kinase MAP kinase-activated protein kinase 2 (MAPK2/MAPKAPK2) and a closely related kinase, MAPKAP kinase 3. MAPK2 is phosphorylated on T222, S272, and T334 (Ben-Levy et al. 1995). MAPK3 shows 75% sequence identity to MAPK2 and, like MAPK2, is phosphorylated by p38 but the exact phosphorylation sites are not determined. According to some authors, NGF does not induce any significant activation of MAPKAPK2 activity in PC12 cells. Potential p38 signaling effectors include transcription factors, such as cAMP-response element-binding protein and MEF2, cytoskeleton modulators, and a number of protein kinases. After activation, MAPKAP kinase 2 and 3 move to the nucleus.
Where:
  MAPKAP kinase = any of MAPKAPK2, MAPKAPK3
  p-S272,T222,T334-MAPKAPK2, p-S,2T-MAPKAPK3 = any of p-MAPKAPK2, p-S,2T-MAPKAPK3
  p-MAPKAPK2: with O-phospho-L-threonine at 222, O-phospho-L-serine at 272, O-phospho-L-threonine at 334
  p-S,2T-MAPKAPK3: with 2 x O-phospho-L-threonine, O-phospho-L-serine
PMID: 8846784
Follows, from another pathway: p38 MAPK activation by VEGFR
Leads on, in another pathway, to: p-MAPK2/3 phosphorylates HSP27

Genes (13): HRAS, KRAS, MAPK11, MAPK12, MAPK13, MAPK14, MAPKAPK2, MAPKAPK3, NRAS, RALA, RALB, RALGDS, SRC

These steps make up the pathway: p38MAPK events
Reactome R-HSA-171007

Part of: Signalling to RAS

NGF induces sustained activation of p38, a member of the MAPK family (Morooka T, Nishida E, 1998). Both p38 and the ERKs appear to be involved in neurite outgrowth and differentiation caused by NGF in PC12 cells. As a matter of fact, PC12 cell differentiation appears to involve activation of both ERK/MAPK and p38. Both ERK/MAPK and p38 pathways contribute to the phosphorylation of the transcription factor CREB and the activation of immediate-early genes (Xing J, 1998). p38 activation by NGF may occur by at least two mechanisms, involving SRC or MEK kinases.
PMID: 9733710, 9297626, 9528766